Organism: Homo sapiens
Source: CORUM
Cell line: Neutrophils
Purification: cosedimentation; molecular sieving
Reference: PMID 9359840

Subunits (7):
- ARPC4 (actin related protein 2/3 complex subunit 4): Actin-related protein 2/3 complex subunit 4
- ACTR2 (actin related protein 2): Actin-related protein 2
- ACTR3 (actin related protein 3): Actin-related protein 3
- ARPC2 (actin related protein 2/3 complex subunit 2): Actin-related protein 2/3 complex subunit 2
- ARPC5 (actin related protein 2/3 complex subunit 5): Actin-related protein 2/3 complex subunit 5
- ARPC1B (actin related protein 2/3 complex subunit 1B): Actin-related protein 2/3 complex subunit 1B
- ARPC3 (actin related protein 2/3 complex subunit 3): Actin-related protein 2/3 complex subunit 3

Complex: Arp2/3 protein complex
Synonyms: ARP2/3 protein complex
Functions: Arp2/3 protein complex; regulation of actin filament polymerization
Disease: Transcript levels of ARP2/3 complex subunits, and of nucleation promotion factors that regulate the ARP2/3 complex, were significantly lower in DLPFC layer 3 and 5 pyramidal cells in schizophrenia. In contrast, these transcripts were unaltered, or only modestly changed, in parvalbumin interneurons and DLPFC gray matter (PMID:27523502)
